Reactions and enzymes of one metabolic pathway
1. L-1-phosphatidylethanolamine + L-serine = L-1-phosphatidylserine + ethanolamine
   enzyme: L-serine-phosphatidylethanolamine phosphatidyltransferase (EC 2.7.8.29) [Homo sapiens PTDSS1, PTDSS2; Mus musculus Ptdss1, Ptdss2; Arabidopsis thaliana PSS1]
   note: natural substrates, generic
   ids: KEGG R07376; MetaCyc RXN-1382; BRENDA BR49243
Gene names in square brackets are Swiss-Prot proteins with that EC number.

Pathway: phosphatidylserine biosynthesis II (MetaCyc pathway; reactions matched in BKMS-react)